Solute carrier organic anion transporter family member 2A1 (gene SLCO2A1, UniProt Q92959, HMDBP05558, locus 3q21); also called PGT, Prostaglandin transporter, Solute carrier family 21 member 2

Organism: Homo sapiens
Type: transporter
Location: Membrane; Multi-pass membrane protein
Specific function: May mediate the release of newly synthesized prostaglandins from cells, the transepithelial transport of prostaglandins, and the clearance of prostaglandins from the circulation. Transports PGD2, as well as PGE1, PGE2 and PGF2A
Domains: Kazal_2 (PF07648), OATP (PF03137)

Associated metabolites:
Pyruvic acid (PMID 11997326); Furosemide (PMID 7754369); Iloprost (PMID 8787677, 7754369); Phosphoenolpyruvic acid (PMID 11997326); Glyceraldehyde 3-phosphate (PMID 11997326); Arachidonic acid (PMID 7754369)

Gene Ontology:
Component: cell; integral to membrane; membrane; intrinsic to membrane
Function: transporter activity
Process: physiological process; cellular physiological process; transport

References:
PMID 8787677, PMID 9618293